Relations of Homo sapiens 1D-myo-inositol 1,3-biphosphate(4-) in HumanCyc, through Pathway Commons
Pathway Commons derived these pairs by rule from the database's reactions. Any PMIDs belong to those reactions, and may not test the pair.

1D-myo-inositol 1,3-biphosphate(4-) is produced from 1D-myo-inositol 1,3,4-trisphosphate(6-).